MNXR137694: Trimethylamine N-oxide reductase (ubiquinol 8)

Reaction: trimethylamine [side 1] + ubiquinone-8 [side 2] + H2O [side 1] = ubiquinol-8 [side 2] + H(+) [side 1] + trimethylamine N-oxide [side 1]
Mass and charge balanced. Transport between compartments.
Compounds:
- trimethylamine (MNXM1094294; chebi:58389), C3H10N, charge 1, SMILES C[NH+](C)C
- ubiquinone-8 (MNXM1368798; chebi:61683), C49H74O4, charge 0, SMILES COC1=C(OC)C(=O)C(C/C=C(\C)CC/C=C(\C)CC/C=C(\C)CC/C=C(\C)CC/C=C(\C)CC/C=C(\C)CC/C=C(\C)CCC=C(C)C)=C(C)C1=O
- H2O (WATER; mnx:WATER), H2O, charge 0, SMILES [H]O[H]
- ubiquinol-8 (MNXM191; chebi:61682), C49H76O4, charge 0, SMILES COC1=C(O)C(C)=C(C/C=C(\C)CC/C=C(\C)CC/C=C(\C)CC/C=C(\C)CC/C=C(\C)CC/C=C(\C)CC/C=C(\C)CCC=C(C)C)C(O)=C1OC
- H(+) (MNXM1; mnx:PROTON), H, charge 1, SMILES [H+]
- trimethylamine N-oxide (MNXM736072; chebi:15724), C3H9NO, charge 0, SMILES C[N+](C)(C)[O-]

The same reaction in each source database:
- ModelSEED rxn13748 (Trimethylamine N-oxide reductase (ubiquinol 8); TMA or 3e): H+ [inside] + (CH3)3NO [inside] + Ubiquinol-8 [outside] = H2O [inside] + (CH3)3N [inside] + Ubiquinone-8 [outside]
